Coal (part 1 of 2)
Homo sapiens, Comparative Toxicogenomics Database, MeSH D003031

Coal affects the expression of mRNA:
- MAPK1, MAPK8 (PMID 24351557)

Interactions in context:
- [[Coal results in increased abundance of Smoke] which results in increased abundance of Air Pollutants] which results in decreased expression of ABHD17B mRNA (PMID 26468118)
- [[Coal results in increased abundance of Smoke] which results in increased abundance of Air Pollutants] which results in decreased expression of ACSL3 mRNA (PMID 26468118)
- [[Coal results in increased abundance of Smoke] which results in increased abundance of Air Pollutants] which results in increased expression of ACTRT2 mRNA (PMID 26468118)
- [[Coal results in increased abundance of Smoke] which results in increased abundance of Air Pollutants] which results in decreased expression of ALDH6A1 mRNA (PMID 26468118)
- [[Coal results in increased abundance of Smoke] which results in increased abundance of Air Pollutants] which results in decreased expression of ALG11 mRNA (PMID 26468118)
- [[Coal results in increased abundance of Smoke] which results in increased abundance of Air Pollutants] which results in increased expression of ANGPTL7 mRNA (PMID 26468118)
- [[Coal results in increased abundance of Smoke] which results in increased abundance of Air Pollutants] which results in decreased expression of ANKIB1 mRNA (PMID 26468118)
- [[Coal results in increased abundance of Smoke] which results in increased abundance of Air Pollutants] which results in decreased expression of ANKRD36B mRNA (PMID 26468118)
- [[Coal results in increased abundance of Smoke] which results in increased abundance of Air Pollutants] which results in decreased expression of ANXA2P1 mRNA (PMID 26468118)
- [[Coal results in increased abundance of Smoke] which results in increased abundance of Air Pollutants] which results in decreased expression of APLF mRNA (PMID 26468118)
- [[Coal results in increased abundance of Smoke] which results in increased abundance of Air Pollutants] which results in decreased expression of ARL5A mRNA (PMID 26468118)
- [[Coal results in increased abundance of Smoke] which results in increased abundance of Air Pollutants] which results in decreased expression of ARRDC3 mRNA (PMID 26468118)
- [[Coal results in increased abundance of Smoke] which results in increased abundance of Air Pollutants] which results in increased expression of ASB16 mRNA (PMID 26468118)
- [[Coal results in increased abundance of Smoke] which results in increased abundance of Air Pollutants] which results in increased expression of ASCL3 mRNA (PMID 26468118)
- [[Coal results in increased abundance of Smoke] which results in increased abundance of Air Pollutants] which results in decreased expression of ATAD1 mRNA (PMID 26468118)
- [[Coal results in increased abundance of Smoke] which results in increased abundance of Air Pollutants] which results in decreased expression of ATP1B3 mRNA (PMID 26468118)
- [[Coal results in increased abundance of Smoke] which results in increased abundance of Air Pollutants] which results in decreased expression of ATP5MJ mRNA (PMID 26468118)
- [[Coal results in increased abundance of Smoke] which results in increased abundance of Air Pollutants] which results in increased expression of AZGP1 mRNA (PMID 26468118)
- [[Coal results in increased abundance of Smoke] which results in increased abundance of Air Pollutants] which results in decreased expression of AZI2 mRNA (PMID 26468118)
- [[Coal results in increased abundance of Smoke] which results in increased abundance of Air Pollutants] which results in decreased expression of BCCIP mRNA (PMID 26468118)
- [[Coal results in increased abundance of Smoke] which results in increased abundance of Air Pollutants] which results in increased expression of BOP1 mRNA (PMID 26468118)
- [[Coal results in increased abundance of Smoke] which results in increased abundance of Air Pollutants] which results in decreased expression of BRIP1 mRNA (PMID 26468118)
- [[Coal results in increased abundance of Smoke] which results in increased abundance of Air Pollutants] which results in decreased expression of BUD13 mRNA (PMID 26468118)
- [[Coal results in increased abundance of Smoke] which results in increased abundance of Air Pollutants] which results in decreased expression of C1GALT1 mRNA (PMID 26468118)
- [[Coal results in increased abundance of Smoke] which results in increased abundance of Air Pollutants] which results in increased expression of C1QTNF6 mRNA (PMID 26468118)
- [[Coal results in increased abundance of Smoke] which results in increased abundance of Air Pollutants] which results in decreased expression of C3ORF80 mRNA (PMID 26468118)
- [[Coal results in increased abundance of Smoke] which results in increased abundance of Air Pollutants] which results in decreased expression of C5ORF24 mRNA (PMID 26468118)
- [[Coal results in increased abundance of Smoke] which results in increased abundance of Air Pollutants] which results in increased expression of C7ORF25 mRNA (PMID 26468118)
- [[Coal results in increased abundance of Smoke] which results in increased abundance of Air Pollutants] which results in increased expression of CA8 mRNA (PMID 26468118)
- [[Coal results in increased abundance of Smoke] which results in increased abundance of Air Pollutants] which results in decreased expression of CASP3 mRNA (PMID 26468118)
- [[Coal results in increased abundance of Smoke] which results in increased abundance of Air Pollutants] which results in increased expression of CCDC175 mRNA (PMID 26468118)
- [[Coal results in increased abundance of Smoke] which results in increased abundance of Air Pollutants] which results in decreased expression of CCNE2 mRNA (PMID 26468118)
- [[Coal results in increased abundance of Smoke] which results in increased abundance of Air Pollutants] which results in decreased expression of CENPC1 mRNA (PMID 26468118)
- [[Coal results in increased abundance of Smoke] which results in increased abundance of Air Pollutants] which results in decreased expression of CEP20 mRNA (PMID 26468118)
- [[Coal results in increased abundance of Smoke] which results in increased abundance of Air Pollutants] which results in increased expression of CFAP161 mRNA (PMID 26468118)
- [[Coal results in increased abundance of Smoke] which results in increased abundance of Air Pollutants] which results in increased expression of CFAP45 mRNA (PMID 26468118)
- [[Coal results in increased abundance of Smoke] which results in increased abundance of Air Pollutants] which results in decreased expression of CFL2 mRNA (PMID 26468118)
- [[Coal results in increased abundance of Smoke] which results in increased abundance of Air Pollutants] which results in decreased expression of CFTR mRNA (PMID 26468118)
- [[Coal results in increased abundance of Smoke] which results in increased abundance of Air Pollutants] which results in decreased expression of CHM mRNA (PMID 26468118)
- [[Coal results in increased abundance of Smoke] which results in increased abundance of Air Pollutants] which results in increased expression of CLCA1 mRNA (PMID 26468118)
- [[Coal results in increased abundance of Smoke] which results in increased abundance of Air Pollutants] which results in increased expression of CLMN mRNA (PMID 26468118)
- [[Coal results in increased abundance of Smoke] which results in increased abundance of Air Pollutants] which results in decreased expression of CMTM4 mRNA (PMID 26468118)
- [[Coal results in increased abundance of Smoke] which results in increased abundance of Air Pollutants] which results in decreased expression of CNIH1 mRNA (PMID 26468118)
- [[Coal results in increased abundance of Smoke] which results in increased abundance of Air Pollutants] which results in decreased expression of CNOT7 mRNA (PMID 26468118)
- [[Coal results in increased abundance of Smoke] which results in increased abundance of Air Pollutants] which results in decreased expression of COMMD10 mRNA (PMID 26468118)
- [[Coal results in increased abundance of Smoke] which results in increased abundance of Air Pollutants] which results in decreased expression of COMMD6 mRNA (PMID 26468118)
- [[Coal results in increased abundance of Smoke] which results in increased abundance of Air Pollutants] which results in increased expression of CRYBB3 mRNA (PMID 26468118)
- [[Coal results in increased abundance of Smoke] which results in increased abundance of Air Pollutants] which results in increased expression of CSF3R mRNA (PMID 26468118)
- [[Coal results in increased abundance of Smoke] which results in increased abundance of Air Pollutants] which results in increased expression of CSNK1A1L mRNA (PMID 26468118)
- [[Coal results in increased abundance of Smoke] which results in increased abundance of Air Pollutants] which results in increased expression of CST4 mRNA (PMID 26468118)
- [[Coal results in increased abundance of Smoke] which results in increased abundance of Air Pollutants] which results in decreased expression of CTNNAL1 mRNA (PMID 26468118)
- [[Coal results in increased abundance of Smoke] which results in increased abundance of Air Pollutants] which results in increased expression of CXCL8 mRNA (PMID 26468118)
- [[Coal results in increased abundance of Smoke] which results in increased abundance of Air Pollutants] which results in increased expression of CYP2B7P mRNA (PMID 26468118)
- [[Coal results in increased abundance of Smoke] which results in increased abundance of Air Pollutants] which results in decreased expression of CYP2R1 mRNA (PMID 26468118)
- [[Coal results in increased abundance of Smoke] which results in increased abundance of Air Pollutants] which results in decreased expression of DCAF8 mRNA (PMID 26468118)
- [[Coal results in increased abundance of Smoke] which results in increased abundance of Air Pollutants] which results in decreased expression of DDX47 mRNA (PMID 26468118)
- [[Coal results in increased abundance of Smoke] which results in increased abundance of Air Pollutants] which results in decreased expression of DERL2 mRNA (PMID 26468118)
- [[Coal results in increased abundance of Smoke] which results in increased abundance of Air Pollutants] which results in decreased expression of DNAJB4 mRNA (PMID 26468118)
- [[Coal results in increased abundance of Smoke] which results in increased abundance of Air Pollutants] which results in decreased expression of DNAJC17 mRNA (PMID 26468118)
- [[Coal results in increased abundance of Smoke] which results in increased abundance of Air Pollutants] which results in increased expression of DPF3 mRNA (PMID 26468118)
- [[Coal results in increased abundance of Smoke] which results in increased abundance of Air Pollutants] which results in decreased expression of DUSP3 mRNA (PMID 26468118)
- [[Coal results in increased abundance of Smoke] which results in increased abundance of Air Pollutants] which results in decreased expression of EFNA5 mRNA (PMID 26468118)
- [[Coal results in increased abundance of Smoke] which results in increased abundance of Air Pollutants] which results in decreased expression of ELOVL4 mRNA (PMID 26468118)
- [[Coal results in increased abundance of Smoke] which results in increased abundance of Air Pollutants] which results in increased expression of EP400 mRNA (PMID 26468118)
- [[Coal results in increased abundance of Smoke] which results in increased abundance of Air Pollutants] which results in decreased expression of EPGN mRNA (PMID 26468118)
- [[Coal results in increased abundance of Smoke] which results in increased abundance of Air Pollutants] which results in decreased expression of FAHD1 mRNA (PMID 26468118)
- [[Coal results in increased abundance of Smoke] which results in increased abundance of Air Pollutants] which results in increased expression of FAM47E mRNA (PMID 26468118)
- [[Coal results in increased abundance of Smoke] which results in increased abundance of Air Pollutants] which results in increased expression of FBLIM1 mRNA (PMID 26468118)
- [[Coal results in increased abundance of Smoke] which results in increased abundance of Air Pollutants] which results in increased expression of FCGR2A mRNA (PMID 26468118)
- [[Coal results in increased abundance of Smoke] which results in increased abundance of Air Pollutants] which results in decreased expression of FEZ2 mRNA (PMID 26468118)
- [[Coal results in increased abundance of Smoke] which results in increased abundance of Air Pollutants] which results in increased expression of FOLR3 mRNA (PMID 26468118)
- [[Coal results in increased abundance of Smoke] which results in increased abundance of Air Pollutants] which results in increased expression of FSAF1 mRNA (PMID 26468118)
- [[Coal results in increased abundance of Smoke] which results in increased abundance of Air Pollutants] which results in decreased expression of FZD6 mRNA (PMID 26468118)
- [[Coal results in increased abundance of Smoke] which results in increased abundance of Air Pollutants] which results in increased expression of G0S2 mRNA (PMID 26468118)
- [[Coal results in increased abundance of Smoke] which results in increased abundance of Air Pollutants] which results in decreased expression of G2E3 mRNA (PMID 26468118)
- [[Coal results in increased abundance of Smoke] which results in increased abundance of Air Pollutants] which results in increased expression of GALK1 mRNA (PMID 26468118)
- [[Coal results in increased abundance of Smoke] which results in increased abundance of Air Pollutants] which results in decreased expression of GANC mRNA (PMID 26468118)
- [[Coal results in increased abundance of Smoke] which results in increased abundance of Air Pollutants] which results in decreased expression of GCLC mRNA (PMID 26468118)
- [[Coal results in increased abundance of Smoke] which results in increased abundance of Air Pollutants] which results in decreased expression of GPBP1 mRNA (PMID 26468118)
- [[Coal results in increased abundance of Smoke] which results in increased abundance of Air Pollutants] which results in decreased expression of GPD2 mRNA (PMID 26468118)
- [[Coal results in increased abundance of Smoke] which results in increased abundance of Air Pollutants] which results in decreased expression of GPN1 mRNA (PMID 26468118)
- [[Coal results in increased abundance of Smoke] which results in increased abundance of Air Pollutants] which results in decreased expression of GTPBP10 mRNA (PMID 26468118)
- [[Coal results in increased abundance of Smoke] which results in increased abundance of Air Pollutants] which results in decreased expression of GXYLT1 mRNA (PMID 26468118)
- [[Coal results in increased abundance of Smoke] which results in increased abundance of Air Pollutants] which results in increased expression of H2AP mRNA (PMID 26468118)
- [[Coal results in increased abundance of Smoke] which results in increased abundance of Air Pollutants] which results in decreased expression of H3C6 mRNA (PMID 26468118)
- [[Coal results in increased abundance of Smoke] which results in increased abundance of Air Pollutants] which results in increased expression of H4C7 mRNA (PMID 26468118)
- [[Coal results in increased abundance of Smoke] which results in increased abundance of Air Pollutants] which results in increased expression of HDDC3 mRNA (PMID 26468118)
- [[Coal results in increased abundance of Smoke] which results in increased abundance of Air Pollutants] which results in decreased expression of HERC6 mRNA (PMID 26468118)
- [[Coal results in increased abundance of Smoke] which results in increased abundance of Air Pollutants] which results in decreased expression of HIBADH mRNA (PMID 26468118)
- [[Coal results in increased abundance of Smoke] which results in increased abundance of Air Pollutants] which results in increased expression of HOXA9 mRNA (PMID 26468118)
- [[Coal results in increased abundance of Smoke] which results in increased abundance of Air Pollutants] which results in decreased expression of IAH1 mRNA (PMID 26468118)
- [[Coal results in increased abundance of Smoke] which results in increased abundance of Air Pollutants] which results in decreased expression of IBTK mRNA (PMID 26468118)
- [[Coal results in increased abundance of Smoke] which results in increased abundance of Air Pollutants] which results in decreased expression of IFI44 mRNA (PMID 26468118)
- [Coal results in increased abundance of Arsenic] which results in decreased expression of IFNG mRNA (PMID 28823652)
- [[Coal results in increased abundance of Smoke] which results in increased abundance of Air Pollutants] which results in decreased expression of IFT80 mRNA (PMID 26468118)
- [[Coal results in increased abundance of Smoke] which results in increased abundance of Air Pollutants] which results in decreased expression of IGBP1P1 mRNA (PMID 26468118)
- [[Coal results in increased abundance of Smoke] which results in increased abundance of Air Pollutants] which results in increased expression of IL1B mRNA (PMID 26468118)
- [Coal results in increased abundance of Arsenic] which results in decreased expression of IL2 mRNA (PMID 28823652)
- [Coal results in increased abundance of Arsenic] which results in decreased expression of IL2 protein (PMID 31775542)
- [Coal results in increased abundance of Arsenic] which results in increased expression of IL6 protein (PMID 31775542)
- [[Coal results in increased abundance of Smoke] which results in increased abundance of Air Pollutants] which results in decreased expression of IMPA1 mRNA (PMID 26468118)
- [[Coal results in increased abundance of Smoke] which results in increased abundance of Air Pollutants] which results in decreased expression of INTS14 mRNA (PMID 26468118)
- [[Coal results in increased abundance of Smoke] which results in increased abundance of Air Pollutants] which results in decreased expression of INTU mRNA (PMID 26468118)
- [[Coal results in increased abundance of Smoke] which results in increased abundance of Air Pollutants] which results in decreased expression of IPO7 mRNA (PMID 26468118)
- [[Coal results in increased abundance of Smoke] which results in increased abundance of Air Pollutants] which results in increased expression of IRAG1 mRNA (PMID 26468118)
- [[Coal results in increased abundance of Smoke] which results in increased abundance of Air Pollutants] which results in decreased expression of ISG15 mRNA (PMID 26468118)
- [[Coal results in increased abundance of Smoke] which results in increased abundance of Air Pollutants] which results in decreased expression of JADE3 mRNA (PMID 26468118)
- [[Coal results in increased abundance of Smoke] which results in increased abundance of Air Pollutants] which results in decreased expression of KANSL1L mRNA (PMID 26468118)
- [[Coal results in increased abundance of Smoke] which results in increased abundance of Air Pollutants] which results in increased expression of KCNJ3 mRNA (PMID 26468118)
- [[Coal results in increased abundance of Smoke] which results in increased abundance of Air Pollutants] which results in decreased expression of KCNRG mRNA (PMID 26468118)
- [[Coal results in increased abundance of Smoke] which results in increased abundance of Air Pollutants] which results in decreased expression of KITLG mRNA (PMID 26468118)
- [[Coal results in increased abundance of Smoke] which results in increased abundance of Air Pollutants] which results in decreased expression of KPNA2 mRNA (PMID 26468118)
- [[Coal results in increased abundance of Smoke] which results in increased abundance of Air Pollutants] which results in decreased expression of KRIT1 mRNA (PMID 26468118)
- [[Coal results in increased abundance of Smoke] which results in increased abundance of Air Pollutants] which results in decreased expression of KRR1 mRNA (PMID 26468118)
- [[Coal results in increased abundance of Smoke] which results in increased abundance of Air Pollutants] which results in increased expression of KYAT1 mRNA (PMID 26468118)
- [[Coal results in increased abundance of Smoke] which results in increased abundance of Air Pollutants] which results in increased expression of LGALS16 mRNA (PMID 26468118)
- [[Coal results in increased abundance of Smoke] which results in increased abundance of Air Pollutants] which results in increased expression of LINC00652 mRNA (PMID 26468118)
- [[Coal results in increased abundance of Smoke] which results in increased abundance of Air Pollutants] which results in increased expression of LIPC mRNA (PMID 26468118)
- [[Coal results in increased abundance of Smoke] which results in increased abundance of Air Pollutants] which results in decreased expression of LRIF1 mRNA (PMID 26468118)
- [[Coal results in increased abundance of Smoke] which results in increased abundance of Air Pollutants] which results in increased expression of LRIG1 mRNA (PMID 26468118)
- [[Coal results in increased abundance of Smoke] which results in increased abundance of Air Pollutants] which results in increased expression of LRRC34 mRNA (PMID 26468118)
- [[Coal results in increased abundance of Smoke] which results in increased abundance of Air Pollutants] which results in decreased expression of LRRC37A3 mRNA (PMID 26468118)
- [[Coal results in increased abundance of Smoke] which results in increased abundance of Air Pollutants] which results in decreased expression of LRRC40 mRNA (PMID 26468118)
- [[Coal results in increased abundance of Smoke] which results in increased abundance of Air Pollutants] which results in decreased expression of LSM3 mRNA (PMID 26468118)
- [[Coal results in increased abundance of Smoke] which results in increased abundance of Air Pollutants] which results in increased expression of MAGIX mRNA (PMID 26468118)
- [[Coal results in increased abundance of Smoke] which results in increased abundance of Air Pollutants] which results in decreased expression of MAN2A1 mRNA (PMID 26468118)
- [[Coal results in increased abundance of Smoke] which results in increased abundance of Air Pollutants] which results in decreased expression of MASTL mRNA (PMID 26468118)
- [[Coal results in increased abundance of Smoke] which results in increased abundance of Air Pollutants] which results in decreased expression of MCM4 mRNA (PMID 26468118)
- [[Coal results in increased abundance of Smoke] which results in increased abundance of Air Pollutants] which results in decreased expression of MECOM mRNA (PMID 26468118)
- [[Coal results in increased abundance of Smoke] which results in increased abundance of Air Pollutants] which results in decreased expression of MFSD8 mRNA (PMID 26468118)
- [[Coal results in increased abundance of Smoke] which results in increased abundance of Air Pollutants] which results in increased expression of MIR100 mRNA (PMID 26468118)
- [[Coal results in increased abundance of Smoke] which results in increased abundance of Air Pollutants] which results in increased expression of MIR152 mRNA (PMID 26468118)
- [Coal results in increased abundance of Arsenic] which results in increased expression of MIR191 mRNA (PMID 31775542)
- [[Coal results in increased abundance of Smoke] which results in increased abundance of Air Pollutants] which results in decreased expression of MLLT11 mRNA (PMID 26468118)
- [[Coal results in increased abundance of Smoke] which results in increased abundance of Air Pollutants] which results in decreased expression of MMGT1 mRNA (PMID 26468118)
- [[Coal results in increased abundance of Smoke] which results in increased abundance of Air Pollutants] which results in decreased expression of MORN2 mRNA (PMID 26468118)
- [[Coal results in increased abundance of Smoke] which results in increased abundance of Air Pollutants] which results in increased expression of MPST mRNA (PMID 26468118)
- [[Coal results in increased abundance of Smoke] which results in increased abundance of Air Pollutants] which results in increased expression of MPV17L mRNA (PMID 26468118)
- [[Coal results in increased abundance of Smoke] which results in increased abundance of Air Pollutants] which results in decreased expression of MRPL44 mRNA (PMID 26468118)
- [[Coal results in increased abundance of Smoke] which results in increased abundance of Air Pollutants] which results in increased expression of MRPL54 mRNA (PMID 26468118)
- [[Coal results in increased abundance of Smoke] which results in increased abundance of Air Pollutants] which results in decreased expression of MSANTD4 mRNA (PMID 26468118)
- [[Coal results in increased abundance of Smoke] which results in increased abundance of Air Pollutants] which results in increased expression of MSH4 mRNA (PMID 26468118)
- [[Coal results in increased abundance of Smoke] which results in increased abundance of Air Pollutants] which results in decreased expression of MTMR9 mRNA (PMID 26468118)
- [[Coal results in increased abundance of Smoke] which results in increased abundance of Air Pollutants] which results in decreased expression of MYO9A mRNA (PMID 26468118)
- [[Coal results in increased abundance of Smoke] which results in increased abundance of Air Pollutants] which results in increased expression of NAV1 mRNA (PMID 26468118)
- [[Coal results in increased abundance of Smoke] which results in increased abundance of Air Pollutants] which results in decreased expression of NHLRC2 mRNA (PMID 26468118)
- [[Coal results in increased abundance of Smoke] which results in increased abundance of Air Pollutants] which results in decreased expression of NIPSNAP3A mRNA (PMID 26468118)
- [[Coal results in increased abundance of Smoke] which results in increased abundance of Air Pollutants] which results in decreased expression of NMD3 mRNA (PMID 26468118)
- [[Coal results in increased abundance of Smoke] which results in increased abundance of Air Pollutants] which results in decreased expression of NOL9 mRNA (PMID 26468118)
- [[Coal results in increased abundance of Smoke] which results in increased abundance of Air Pollutants] which results in increased expression of NPAS3 mRNA (PMID 26468118)
- [[Coal results in increased abundance of Smoke] which results in increased abundance of Air Pollutants] which results in increased expression of NTF4 mRNA (PMID 26468118)
